Relations of Homo sapiens MPTX1 in Comparative Toxicogenomics Database, through Pathway Commons

MPTX1 is affected by cadmium dichloride [PMID 26220685].